Organism: Homo sapiens

Regulation collected from pathway and interaction resources:
PLA2G10 (Group 10 secretory phospholipase A2) acts on [this gene product] [CellTalkDB, Cellinker, EMBRACE, Fantom5, HPRD, Ramilowski2015, connectomeDB2020, iTALK; PMID 10922494, 11019817, 11]
AR (Androgen receptor) regulates transcription of [this gene product] [HTRIdb; PMID 20610535]

Intercellular roles and location: cell surface, ecm, extracellular, intracellular, plasma membrane, plasma membrane transmembrane, receptor, secreted, transmembrane, transmembrane predicted

Target: PLA2R1
Identifier: Q13018
Protein name: Secretory phospholipase A2 receptor